CTP biosynthesis via de novo pathway in Latilactobacillus sakei subsp. sakei (strain 23K) (Lactobacillus sakei subsp. sakei)

Class: Pyrimidine metabolism

Sub-pathway: UDP from UMP (UMPK route)
Step 1 of 1: Uridylate kinase, gene pyrH (LCA_1263), UniProt Q38W66, EC 2.7.4.22
  UMP + ATP = UDP + ADP [RHEA:24400]
  Regulation: Allosterically activated by GTP. Inhibited by UTP.
  Location: Cytoplasm
  Function: Catalyzes the reversible phosphorylation of UMP to UDP.
  Evidence for the pathway: by sequence model

Sub-pathway: CTP from UDP
Step 2 of 2: CTP synthase, gene pyrG (LCA_1629), UniProt Q38V48, EC 6.3.4.2
  UTP + L-glutamine + ATP + H2O = CTP + L-glutamate + ADP + phosphate + 2 H(+) [RHEA:26426]
  L-glutamine + H2O = L-glutamate + NH4(+) [RHEA:15889]
  UTP + NH4(+) + ATP = CTP + ADP + phosphate + 2 H(+) [RHEA:16597]
  Regulation: Allosterically activated by GTP, when glutamine is the substrate; GTP has no effect on the reaction when ammonia is the substrate. The allosteric effector GTP functions by stabilizing the protein conformation that binds the tetrahedral intermediate(s) formed during glutamine hydrolysis. Inhibited by the product CTP, via allosteric rather than competitive inhibition.
  Evidence for the pathway: by sequence model
